A KEGG ortholog group

Diseases:
  Spermatogenic failure (H01282)
  Williams-Beuren syndrome (H01439)

Functional classification:
  KEGG Orthology (KO) > Brite Hierarchies > Protein families: genetic information processing > Chaperones and folding catalysts
  Enzymes > 5. Isomerases > 5.2  cis-trans-Isomerases > 5.2.1  cis-trans Isomerases (only sub-subclass identified to date) > 5.2.1.8  peptidylprolyl isomerase
  Chaperones and folding catalysts > Protein folding catalysts > Peptidyl prolyl isomerase > FKBP

The ortholog described above: FK506-binding protein 6
KEGG ortholog K09572
Symbol: FKBP6
EC: 5.2.1.8

Genes in model organisms:
  Homo sapiens (human): FKBP6
  Mus musculus (house mouse): Fkbp6
  Drosophila melanogaster (fruit fly): shu
  Rattus norvegicus (rat): Fkbp6
  Danio rerio (zebrafish): fkbp6

Cross-references:
  GO: 0005528

References:
  Meng X et al. A novel human gene FKBP6 is deleted in Williams syndrome. Genomics 52:130-7 (1998) PMID:9782077
